Organism: Streptococcus uberis (strain ATCC BAA-854 / 0140J)

Member: Bifunctional protein GlmU, gene glmU (SUB0468), UniProt B9DRD5, EC 2.7.7.23, 2.3.1.157
  alpha-D-glucosamine 1-phosphate + acetyl-CoA = N-acetyl-alpha-D-glucosamine 1-phosphate + CoA + H(+) [RHEA:13725]
  N-acetyl-alpha-D-glucosamine 1-phosphate + UTP + H(+) = UDP-N-acetyl-alpha-D-glucosamine + diphosphate [RHEA:13509]
  Cofactors: Mg(2+)
  Location: Cytoplasm
  Evidence for the pathway: by sequence model

Pathway: LPS lipid A biosynthesis (bacterial outer membrane biogenesis) in Streptococcus uberis (strain ATCC BAA-854 / 0140J).
